alpha-Kdo-(2->6)-lipid IVA (Brucella) (cpd46735) in ModelSEED biochemistry

formula C76H139N4O28P2, charge -5, mass 1618.892; SMILES CCCCCCCCCCCCC[C@@H](O)CC(=O)N[C@@H]1[C@@H](NC(=O)C[C@H](O)CCCCCCCCC)[C@H](OC[C@H]2O[C@H](OP(=O)([O-])[O-])[C@H](NC(=O)C[C@H](O)CCCCCCCCC)[C@@H](NC(=O)C[C@H](O)CCCCCCCCCCCCC)[C@@H]2O)O[C@H](CO[C@]2(C(=O)[O-])C[C@@H](O)[C@@H](O)[C@@H]([C@H](O)CO)O2)[C@H]1OP(=O)([O-])[O-]; InChIKey LVXVRDBCSMXLKP-ACUQGRCXSA-I

Synonyms: (KDO)-lipid IVA (Brucella); 3-Deoxy-D-manno-octulosonyl-lipid IV(A) (Brucella)

MetaCyc CPD2B4Q-17

Formed in:
- CMP-KDO + lipid IVA (Brucella) => CMP + H+ + alpha-Kdo-(2->6)-lipid IVA (Brucella) (rxn57047)
Consumed in:
- CMP-KDO + alpha-Kdo-(2->6)-lipid IVA (Brucella) => CMP + H+ + alpha-Kdo-(2->4)-alpha-Kdo-(2->6)-lipid IVA (Brucella) (rxn58793)